salvage pathways of guanine, xanthine and their nucleosides

Organism: Saccharomyces cerevisiae S288C
Source: YeastPathways SGD 22.5

Reactions in order:
1. H+ + H2O + guanine => ammonium + xanthine (EC 3.5.4.3; GUANINE-DEAMINASE-RXN)
   enzyme: guanine deaminase, encoded by GUD1 (YDL238C); evidence: experimental, PMID 15565584
   enzyme: GUanine Deaminase, encoded by GUD1 (YDL238C)
2. xanthine + 5-phospho-α-D-ribose 1-diphosphate => XMP + diphosphate (EC 2.4.2.22; XANPRIBOSYLTRAN-RXN)
   enzyme: xanthine phosphoribosyl transferase, encoded by XPT1 (YJR133W)
3. guanine + 5-phospho-α-D-ribose 1-diphosphate => GMP + diphosphate (EC 2.4.2.8; GUANPRIBOSYLTRAN-RXN)
   enzyme: guanine phosphoribosyltransferase, encoded by HPT1 (YDR399W); cofactors: Mg2+; Km guanine 18 µM, 5-phospho-α-D-ribose 1-diphosphate 50 µM; evidence: experimental, PMID 371963, 6170313
   enzyme: xanthine phosphoribosyl transferase, encoded by XPT1 (YJR133W)
   follows step 1

Genes (3): GUD1, XPT1, HPT1

Identifier: PWY3O-743
Synonyms: previously called ribonucleotide/ribonucleoside metabolism
Pathway class: Nucleoside and Nucleotide Biosynthesis
Part of: superpathway of purine biosynthesis and salvage pathways
Linked pathways: XMP -> de novo biosynthesis of purine nucleotides; IMP -> de novo biosynthesis of purine nucleotides
Evidence: experimental
References: PMID 17052198, 1577682, 11223943, 15565584, 10217799, 12746440, 9335580, 18245832, 18067674

Summary:
Purine bases (guanine, adenine, etc.) acquired from the environment or formed as a product of nucleic acid degradation can be recycled for purine nucleotide synthesis via purine salvage pathways. In the salvage pathway for guanine, guanine is converted to guanosine monophosphate (GMP) by hypoxanthine-guanine phosphoribosyltransferase (HPRT). Alternatively, guanine can be converted to xanthine by guanine deaminase. In S. cerevisiae, these enzymes are encoded by HPT1 and GUD1, respectively. Xanthine itself can be salvaged to form XMP by xanthine phosphoribosyltransferase (Xpt1p in yeast) and further converted to GMP by GMP synthase (Gua1p). S. cerevisiae mutants defective in the de novo GMP biosynthesis pathway are viable when supplied with guanine, demonstrating that the salvage pathway can act as a sufficient source of guanylic nucleotides in this organism.

Because overproduction or starvation of purine nucleotides is deleterious to cells, the intracellular pool of these compounds must be carefully balanced. Purine salvage appears to be an important factor in this regard. Deletion of HPT1 in S. cerevisiae leads to de-repression of enzymes involved in the de novo pathway, resulting in constitutively active purine nucleotide biosynthesis. On the other hand, overexpression of feedback-insensitive mutant hpt1 in the presence of guanine leads to guanylic nucleotide overaccumulation and massive cell death. Notably, deficiency of HPRT activity in humans results in increased production of purine nucleotides and is also regarded as the cause of Lesch-Nyhan syndrome.

References: [PMID 17052198][PMID 15565584][PMID 10217799][PMID 12746440][PMID 9335580][PMID 18245832][PMID 18067674]
